Published model mus_musculus: pyruvate fermentation to acetate and lactate I
Organism: an organism that the file does not name
1 reaction.
The model file names no subsystems; reactions are grouped by the subsystem or pathway that their identifiers have in BiGG, VMH, KEGG or MetaCyc, so a group may be only a fragment of its pathway.

1. pyruvate:NAD+ 2-oxidoreductase (CoA-acetylating) (R00209_mt)
   NAD+_mt [mitochondria] + CoA_mt [mitochondria] + Pyruvate_mt [cytosol] → NADH_mt [cytosol] + CO2_mt [cytosol] + Acetyl-CoA_mt [mitochondria] + H+_mt [cytosol]